# bacteriochlorophyll A protein
KEGG ortholog K08944
Symbol: fmoA

## Functional classification
- KEGG Orthology (KO) > Brite Hierarchies > Protein families: metabolism > Photosynthesis proteins
- Photosynthesis proteins > Anoxygenic photosystem > Green sulfur bacteria - Photosystem I related [OT] > FMO Protein
